Lycopene biosynthesis in Daucus carota (Wild carrot)

Class: Carotenoid biosynthesis

Member: Prolycopene isomerase, chloroplastic, gene CRTISO, UniProt Q2VEX9, EC 5.2.1.13
  7,7',9,9'-tetra-cis-lycopene = all-trans-lycopene [RHEA:30971]
  Cofactors: NAD(+), NADP(+), FAD
  Location: Plastid, chloroplast membrane; Peripheral membrane protein
  Function: Carotene cis-trans-isomerase that converts 7,9,9'-tri-cis-neurosporene to 9'-cis-neurosporene and 7,9,9',7'-tetra-cis-lycopene (also known as prolycopene) into all-trans-lycopene. Isomerization requires redox-active components, suggesting that isomerization is achieved by a reversible redox reaction acting at specific double bonds. Isomerizes adjacent cis-double bonds at C7 and C9 pairwise into the trans-configuration, but is incapable of isomerizing single cis-double bonds at C9 and C9' (By similarity).
